Pathway figure: A Receptor-Specific Function for Notch2 in Mediating Vascular Smooth Muscle Cell Growth Arrest Through p27kip1
Paper: A Receptor-Specific Function for Notch2 in Mediating Vascular Smooth Muscle Cell Growth Arrest Through p27kip1. Joshua M. Boucher, et al. Circ Res. ;113(8):10.1161/CIRCRESAHA.113.301272. PMC3882755, F8
Candidate Homo sapiens genes, from OCR of the figure and alias matching: SKP2, NOTCH2, CDK2

Caption: During vascular homeostasis, Notch2 is not present in arterial VSMC, while Notch3 is primarily expressed. Following vascular injury or the progression of disease, cytokine release and changes in the microenvironment lead to the induction of Skp2, which suppresses p27kip1. These factors contribute to loss of the contractile phenotype and VSMC proliferation. Notch2 is induced during this remodeling process in the VSMC. Unlike Notch1 and Notch3, Notch2 expression co-localized with p27kip1 to the non-proliferative medial VSMC. Our in vitro data supports a mechanism whereby Jag-1 activation of Notch2 inhibits Skp2, resulting in reduced ubiquitination and decreased turnover of p27kip1 in VSMC. As a result of increased stability, total p27kip1 and p-p27 S10 accumulate in the cell, inhibiting cyclinE/CDK2 functions. We hypothesize that reduced expression of cyclinE/CDK2 is a result of increased p27kip1 levels and accounts for dramatically decreased levels of p-p27kip1 T187. This pathway is required for Jag-1 inhibition of VSMC proliferation in vitro. Notch2 function is required for the full VSMC maturation since suppression of either Notch2 or Notch3 suppresses their differentiated, contractile phenotype.
